Pathway figure: Necroptosis signaling pathway
Paper: Relationship between programmed cell death and targeted therapy for thyroid cancer in patients with a poor prognosis: an update. Yuejia Zhao, et al. Discov Oncol. 2025 Dec;16(NA). PMC11790539, F3
Text mining of the figure suggests these Homo sapiens genes: MLKL, TRADD, RIPK1

Caption: The necroptosis signaling pathway. Tumor necrosis factor (TNF)–α binds to TNFR1 to form the TNF receptor–associated death domain (TRADD) complex, which recruits downstream molecules leading to the assembly of complex I. Thereafter, complex I triggers necroptosis by regulating RIPK1. The presence of necroptosis inhibitor Necrostatin-1 (Nec-1) or apoptosis inhibitor zVAD-FMK in thyroid cancer cells can enhance the effect of necroptosis. This effect can improve the therapeutic efficacy of iodine-131 in advanced thyroid cancer
